4 reactions in ModelSEED biochemistry, ordered through shared intermediates.

1. rxn25839 | ATP:[ThiS] adenylyltransferase | ATP + H+ + Thi-S <=> PPi + Adenylated-ThiS-Proteins | EC 2.7.7.73, 2.7.7.M15
2. rxn46530 | unnamed reaction | Adenylated-ThiS-Proteins + Donor-H2 + Sulfurated-Sulfur-Acceptors <=> AMP + H+ + Acceptor + Thiocarboxyadenylated-ThiS-Proteins + Unsulfurated-Sulfur-Acceptors
3. rxn40360 | O-phospho-L-serine:thiocarboxylated [CysO sulfur-carrier protein] 2-amino-2-carboxyethyltransferase | H+ + phosphoserine + Thiocarboxyadenylated-ThiS-Proteins <=> Phosphate + [CysO sulfur-carrier protein]-Gly-NH-CH2-C(O)-S-L-cysteine | EC 2.5.1.113
4. rxn48087 | unnamed reaction | H2O + [CysO sulfur-carrier protein]-Gly-NH-CH2-C(O)-S-L-cysteine <=> H+ + L-Cysteine + Thi-S | EC 3.13.1.6

Name of this MetaCyc pathway: L-cysteine biosynthesis V (mycobacteria)
Classes: L-cysteine Biosynthesis; Proteinogenic Amino Acid Biosynthesis; Amino Acid Biosynthesis